SynGO synapse annotation of RPS3
GO-CAM causal activity model. Organism: Homo sapiens.
Rationale: Human PSD was isolated from neocortical biopsies of nine adults and subjected to mass-spectrometry analysis. Supplementary Table 12 lists 748 proteins that were detected in all three replicates ("consensus hPSD").. Experimental description: "Biopsies of adults"

Annotated activities:
1. activity of RPS3 [cell fractionation, mass spectrometry: PMID 21170055]
   occurs in: postsynaptic density (part of neocortex) [PMID 21170055]

Gene products: RPS3